NAT3 (SGD:S000006335)
Organism: Saccharomyces cerevisiae S288C
Type: Gene Ontology causal activity model

Annotated activities:
- NAT3 acts in N-terminal peptidyl-methionine acetylation [PMID 10545125]
- NAT3 acts in ERAD pathway [PMID 23363603]
- NAT3 acts in regulation of actin cytoskeleton organization [PMID 12808144]
- NAT3 acts in mitochondrion inheritance [PMID 12808144]
- NAT3 has protein-N-terminal amino-acid acetyltransferase activity [PMID 10545125]
Other statements:
- NAT3 (located in cytoplasm) [PMID 14562095]
- NAT3 (part of NatB complex) [PMID 12783868]